# CONE DYSTROPHY 5, X-LINKED
Organism: Homo sapiens
Source: DisGeNet, disease

Members (2):
1. OPN1LW, OPN1MW